ESRRA: pathway-derived functional interactions
Reactome functional interaction network. Organism: Homo sapiens.

ESRRA acts on [activation, same complex, same reaction] PPARGC1B.
ESRRA acts on [activation] NR3C1.
ESRRA acts on [expression control] AJUBA, LIME1, NEDD8, NFKBIA, PRKCB, SLC2A4RG, SOX18, SS18L1, TCEA2.
ESRRA inhibits (-) [inhibition, same complex] PPARGC1A.
ESRRA inhibits (-) [inhibition, same reaction] PPARA.
ESRRA inhibits (-) [inhibition] CBFB, ESR1, MEF2B, MEF2C, MEF2D, RUNX2, TWIST1.
ESRRA is functionally linked, without direction, to [same complex, same reaction, shared input] MED1.
ESRRA is functionally linked, without direction, to [same complex, shared input] NCOR1, NCOR2.
ESRRA is functionally linked, without direction, to [same reaction] CARM1, CHD9, CREBBP, HELZ2, NCOA1, NCOA2, NCOA6, NRF1, RXRA, SMARCD3, TBL1X, TBL1XR1, TGS1.